Organism: Pseudomonas aeruginosa PAO1
Location: Unknown
General function: oxidation-reduction process
Specific function: peroxiredoxin activity

## Reactions
2-carboxy-5-oxo-2,5-dihydrofuran-2-acetate + H+ => CO2 + 3-oxoadipate enol lactone

## Gene Ontology
Function: peroxiredoxin activity
Process: oxidation-reduction process

Protein: gamma-carboxymuconolactone decarboxylase (pcaC, PA0232)